Suppressor Factors, Immunologic
Homo sapiens, Comparative Toxicogenomics Database, MeSH D013491

Suppressor Factors, Immunologic results in increased expression of mRNA:
- CYP1A1 (PMID 23000282)
